Organism: Homo sapiens
Source: DisGeNet, disease

Members (4):
1. ITGB2, LAMA3, NGF, PEPD

Category: Skin Ulcer